Text mining of the figure suggests these Homo sapiens genes: DDC

Caption: a The colchicine biosynthesis pathway. b The expression level of colchicine-related genes in C. appendiculata genome. “P”: Pseudobulb, “S”: Stem, “L”: Leaf. 2: Two years old, 4: Four years, 6: Six years. “.1, .2, .3” means sample duplications. Row Z-score means the normalization of FPKM values by the z-score method of each row. Yellow color represents a high expression level, and pink color represents a low expression level.
Paper: A draft genome of the medicinal plant Cremastra appendiculata (D. Don) provides insights into the colchicine biosynthetic pathway. Jing Wang, et al. Commun Biol. 2022;5:1294. PMC9700805, F4
Pathway figure: Biosynthesis pathway of colchicine and the expression level of candidate enzymes in the pathway
